varespladib methyl
Ophiophagus hannah, Comparative Toxicogenomics Database, MeSH C545088

Effects on cell and tissue processes:
- varespladib methyl results in decreased phospholipase A2 activity (PMID 27571102)
